(8S)-8-amino-7-oxononanoate:[protein]-L-lysine aminotransferase (N-carboxylating)
KEGG reaction R12948

Equation
(8S)-8-Amino-7-oxononanoate + Protein lysine + CO2 <=> (7R,8S)-8-Amino-7-(carboxyamino)nonanoate + [Protein]-(S)-2-amino-6-oxohexanoate

Compounds
  CO2 (C00011, CO2)
  Protein lysine (C02188, C7H13N3O2R2)
  [Protein]-(S)-2-amino-6-oxohexanoate (C03531, C7H10N2O3R2)
  (8S)-8-Amino-7-oxononanoate (C22463, C9H17NO3)
  (7R,8S)-8-Amino-7-(carboxyamino)nonanoate (C22464, C10H20N2O4)

Enzymes
  8-amino-7-oxononanoate carboxylating dehydrogenase (EC 2.6.1.121)

Comment
  two-step reaction (see R12949+R12950, R12952+R12953)
